CSF2: innate immunity interactions
Curated in InnateDB. Organism: Homo sapiens.

ELAVL1 physically associates with CSF2 mRNA (physical association; CSF2 DNA). anti bait coimmunoprecipitation, T cell, peripheral blood mononuclear cell, PMID 17082615
HNRNPC physically associates with CSF2 mRNA (physical association; CSF2 DNA). anti bait coimmunoprecipitation, eosinophilic myeloblast, peripheral blood, PMID 16273101
HNRNPD physically associates with CSF2 mRNA (physical association; CSF2 DNA). anti bait coimmunoprecipitation, T cell, peripheral blood mononuclear cell, PMID 17082615
HNRNPD physically associates with CSF2 mRNA (physical association; CSF2 DNA). anti bait coimmunoprecipitation, eosinophilic myeloblast, peripheral blood, PMID 16273101
NC3R1 directly interacts with CSF2 enhancer (direct interaction; CSF2 DNA). electrophoretic mobility shift assay, PMID 11509589
NFATC1 physically associates with CSF2 enhancer (physical association; CSF2 DNA). chromatin immunoprecipitation assay, T cell, T-lymphocyte cell line, PMID 16498406
POU2F1 physically associates with CSF2 enhancer (physical association; CSF2 DNA). chromatin immunoprecipitation assay, T cell, T-lymphocyte cell line, PMID 16498406
VDR physically associates with CSF2 enhancer (physical association; CSF2 DNA). coimmunoprecipitation, T cell, T-lymphocyte cell line, PMID 10330159